Relations of Homo sapiens CEROX1 in Comparative Toxicogenomics Database, through Pathway Commons

CEROX1 is affected by lead(0) [PMID 37386098].